Ortholog: serine/threonine kinase-like domain-containing protein STKLD1
KEGG ortholog K17546
Symbol: STKLD1

## Functional classification
* KEGG Orthology (KO) > Brite Hierarchies > Protein families: metabolism > Protein kinases
* Protein kinases > Serine/threonine kinases: Other > Other

## Genes in model organisms
* Homo sapiens (human): STKLD1
* Mus musculus (house mouse): Stkld1
* Rattus norvegicus (rat): Stkld1
